Organism: Homo sapiens
Source: DisGeNet, disease

Members (3):
1. AHI1, CLEC16A, IFIH1

Category: Immunoglobulin A deficiency (disorder)